Pathway: purine nucleotide biosynthesis
Organism: Escherichia coli (strain ATCC 8739 / DSM 1576 / NBRC 3972 / NCIMB 8545 / WDCM 00012 / Crooks)

Class: Purine metabolism

Regulator: HTH-type transcriptional repressor PurR, gene purR (EcolC_1971), UniProt B1IQ96
  Function: Is the main repressor of the genes involved in the de novo synthesis of purine nucleotides, regulating purB, purC, purEK, purF, purHD, purL, purMN and guaBA expression. PurR is allosterically activated to bind its cognate DNA by binding the purine corepressors, hypoxanthine or guanine, thereby effecting transcription repression.
